Pathway figure: TLR signaling pathway
Paper: Are Salivary and Plasma Levels of Toll-Like Receptors 2 and 4 Elevated in Subjects With Chronic Periodontitis?: A Systematic Review and Meta-Analysis. Mario Alberto Alarcón-Sánchez, et al. Int J Inflam. 2025;2025(NA). PMC12074830, F5
Text mining of the figure suggests these Homo sapiens genes: TLR4, CP, TLR2, MYD88, TRAF3, TRAF6, IRF5, IRF7

Caption: TLR signaling pathway. Particularly TLR2/4-NF-κB signaling pathway is important for the production of proinflammatory cytokines that up-regulate receptor activator of nuclear factor kappa B ligand (RANKL) leading to osteoclastogenesis. Created with https://www.BioRender.com
